A KEGG ortholog group

[Pathways]
  Meiosis - yeast (map04113)

Name of this ortholog: sporulation-specific protein 1
KEGG ortholog K12783
Symbol: SSP1

[Genes in model organisms]
  Saccharomyces cerevisiae (budding yeast): SSP1

[References]
  Diamond AE et al. The anaphase promoting complex targeting subunit Ama1 links meiotic exit to cytokinesis during sporulation in Saccharomyces cerevisiae. Mol Biol Cell 20:134-45 (2009) PMID:18946082
